Hexokinase
Type: protein family
Organism: Homo sapiens
Identifier: SIGNOR-PF76
Members: HK1, GCK, HK2, HK3

Curated causal relations that act on it:
FLT3 (Receptor-type tyrosine-protein kinase FLT3) up-regulates the activity of Hexokinase (protein family) (indirect).
  Evidence (PMID 28194038; Homo sapiens, acute lymphoblastic leukemia cell line; inferred from family member): FLT3/ITD causes a significant increase in aerobic glycolysis through AKT-mediated upregulation of mitochondrial hexokinase (HK2), and renders the leukemia cells highly dependent on glycolysis and sensitive to pharmacological inhibition of glycolytic activity

glucose (chemical) stabilizes Hexokinase (protein family).
  Evidence (PMID 26323688; Homo sapiens, ES-2 cell; inferred from family member): Consistently, treatment of cells with 2-deoxy-d-glucose (2DG), which completely inhibits glucose metabolism, leads to HK2 degradation and cell death in combination with C43

AKT (protein family: AKT1, AKT2, AKT3) up-regulates the activity of Hexokinase (protein family) by phosphorylation.
  Evidence (PMID 25323588; Homo sapiens, cardiomyocyte cell line): Earlier studies found that expression of active Akt increases mitochondrial HK activity and the anti-apoptotic effect of Akt required mitoHK

AKT1 (RAC-alpha serine/threonine-protein kinase) up-regulates the activity of Hexokinase (protein family) by phosphorylation.
  Evidence (PMID 31435020; Homo sapiens, nasopharyngeal carcinoma cell; inferred from family member): K63-linked ubiquitination enhances the interaction between Akt and HK2 and eventually increases HK2 phosphorylation on Thr473 and mitochondrial localization

BACH1 (Transcription regulator protein BACH1) up-regulates the quantity of Hexokinase (protein family) by transcriptional regulation.
  Evidence (PMID 31257027; Homo sapiens; inferred from family member): BACH1 activates transcription of Hexokinase 2 and Gapdh and increases glucose uptake, glycolysis rates, and lactate secretion, thereby stimulating glycolysis-dependent metastasis of mouse and human lung cancer cells.

HIF-1 complex (complex: ARNT, HIF1A) increases the expression of Hexokinase (protein family) by transcriptional regulation.
  Evidence (PMID 27692180; Homo sapiens): HIF-1 promotes glycolysis by transcriptionally upregulating GLUT1, GLUT3, HK1, and HK2. HIF-1 also suppresses oxidative phosphorylation by the upregulation of gene expression of BNIP3, BNIP3L, LDHA, and PDK1. In addition, HIF-1 can inhibit apoptosis by suppressing the expression of BID.

HIF-1 complex (complex: ARNT, HIF1A) up-regulates the quantity of Hexokinase (protein family) by transcriptional regulation.
  Evidence (PMID 17785433; Homo sapiens, Burkitt lymphoma cell line): Here, using the P493-6 Burkitt's lymphoma model with an inducible MYC, we demonstrate that HIF-1 cooperates with dysregulated c-Myc to promote glycolysis by induction of hexokinase 2, which catalyzes the first step of glycolysis, and pyruvate dehydrogenase kinase 1, which inactivates pyruvate dehydrogenase and diminishes mitochondrial respiration

MYC (Myc proto-oncogene protein) up-regulates the quantity of Hexokinase (protein family) by transcriptional regulation.
  Evidence (PMID 17785433; Homo sapiens; inferred from family member): Here, using the P493-6 Burkitt's lymphoma model with an inducible MYC, we demonstrate that HIF-1 cooperates with dysregulated c-Myc to promote glycolysis by induction of hexokinase 2, which catalyzes the first step of glycolysis, and pyruvate dehydrogenase kinase 1, which inactivates pyruvate dehydrogenase and diminishes mitochondrial respiration.

PDX1 (Pancreas/duodenum homeobox protein 1) increases the expression of Hexokinase (protein family) by transcriptional regulation (indirect).
  Evidence (PMID 8866550; Homo sapiens, HIT-T15 cell; inferred from family member): The glycolytic enzyme glucokinase plays a primary role in the glucose-responsive secretion of insulin, and defects of this enzyme can cause NIDDM. As a step toward understanding the molecular basis of glucokinase (GK) gene regulation, we assessed the structure and regulation of the human GK gene beta-cell-type promoter. The results of reporter gene analyses using HIT-T15 cells revealed that the gene promoter was comprised of multiple cis-acting elements, including two primarily important cis-motifs: a palindrome structure, hPal-1, and the insulin gene cis-motif A element-like hUPE3. While both elements were bound specifically by nuclear proteins, it was the homeodomain-containing transcription factor insulin promoter factor 1 (IPF1)/STF-1/PDX-1 that bound to the hUPE3 site: IPF1, when expressed in CHO-K1 cells, became bound to the hUPE3 site and activated transcription.

USF1 (Upstream stimulatory factor 1) increases the expression of Hexokinase (protein family) by transcriptional regulation (indirect).
  Evidence (PMID 9677331; Homo sapiens, Hep-G2 cell; inferred from family member): Cotransfection of an expression plasmid encoding USF1 into HepG2 hepatoma cells resulted in the activation of the glucokinase promoter, dependent on the integrity of the P2 element

Chaperone-mediated autophagy (phenotype) destabilizes Hexokinase (protein family).
  Evidence (PMID 26323688; Homo sapiens, ES-2 cell; inferred from family member): Our proteome analysis revealed that HK2 is a CMA substrate and that its degradation by CMA is regulated by glucose availability.

TP53 (Cellular tumor antigen p53) represses the expression of Hexokinase (protein family) by transcriptional regulation.
  Evidence (PMID 27692180; Homo sapiens; inferred from family member): P53 regulates basal expression of AIF and SCO2 and facilitates oxidative phosphorylation. The expression of GLUT1, GLUT4, and HK2 is negatively regulated by p53, whereas TIGAR expression is induced by p53. The net result of p53-mediated regulation of these glycolytic enzymes is the suppression of glycolysis. In addition, p53 directly binds and inhibits G6PD activity and downregulates the pentose phosphate pathway.

TRAF6 (TNF receptor-associated factor 6) down-regulates the quantity of Hexokinase (protein family) by ubiquitination.
  Evidence (PMID 28980855; Homo sapiens, HEK-293 cell; inferred from family member): The Lys63-linked ubiquitination of HK2 catalyzed by the E3 ligase TRAF6 was critical for the subsequent recognition of HK2 by the autophagy receptor protein SQSTM1/p62 for the process of selective autophagic degradation.